MNXR195671: 3,4-Dihydroxy-L-phenylalanine:oxygen 2,3-oxidoreductase (recyclizing)

Reaction: 5-(L-Alanin-3-yl)-2-hydroxy-cis,cis-muconate 6-semialdehyde (MNXM1368853) + H(+) (MNXM1) = L-dopa (MNXM279) + O2 (MNXM735438)
Mass and charge balanced.
EC numbers: 1.13.11.30 (stizolobinate synthase)

The same reaction in each source database:
- ModelSEED rxn01495 (3,4-Dihydroxy-L-phenylalanine:oxygen 2,3-oxidoreductase (recyclizing); (recyclizing); 3,4-Dihydroxy-L-phenylalanine:oxygen 2,3-oxidoreductase; 3,4-dihydroxy-L-phenylalanine:oxygen 2,3-oxidoreductase (recyclizing); R02076; stizolobinate synthase): O2 + L-Dopa = H+ + 5-(L-Alanin-3-yl)-2-hydroxy-cis,cis-muconate 6-semialdehyde
